Organism: Homo sapiens
Location: Cell membrane; Cytoplasm; Peripheral membrane protein; cytosol
General function: Involved in exocytosis
Specific function: Component of the exocyst complex involved in the docking of exocystic vesicles with fusion sites on the plasma membrane. In adipocytes, plays a crucial role in targeting SLC2A4 vesicle to the plasma membrane in response to insulin, perhaps directing the vesicle to the precise site of fusion
Domains: Exo70 (PF03081)

## Associated metabolites
Guanosine triphosphate

## Gene Ontology
Component: exocyst; macromolecular complex; protein complex
Process: transport; vesicle-mediated transport; exocytosis; establishment of localization

## References
PMID 14702039, PMID 15489334, PMID 19413330, PMID 16964243, PMID 17974005, PMID 10470851, PMID 16148947

Protein: Exocyst complex component 7 (gene EXOC7, UniProt Q9UPT5, HMDBP08386, locus 17q25.1); also called Exocyst complex component Exo70